Relations of Homo sapiens SLC5A4 in Comparative Toxicogenomics Database, through Pathway Commons

SLC5A4 is affected by Aflatoxin B2 alpha [PMID 30157460]; N(alpha)-methyl-L-tryptophan [PMID 31054353]; S-(1,2-dichlorovinyl)-L-cysteine [PMID 35811015]; benzo[a]pyrene [PMID 22316170, 27901495, 30157460]; benzo[e]pyrene [PMID 30157460]; bis(2-ethylhexyl) phthalate [PMID 31163220]; lipopolysaccharide [PMID 35811015]; methapyrilene [PMID 30157460]; sodium arsenite [PMID 28589171]; valproic acid [PMID 29154799].